Developmental Transcriptome Analysis of Red-Spotted Apollo Butterfly, Parnassius bremeri
Developmental Transcriptome Analysis of Red-Spotted Apollo Butterfly, Parnassius bremeri. Kang-Woon Lee, et al. Int J Mol Sci. 2022 Oct;23(19):11533. PMC9569764, F9

Identification of genes assigned to the Hedgehog signaling pathway in the P. bremeri transcriptome. KAAS was used to identify genes annotated by BLAST against the specific insect database and assigned to a KEGG pathway (A) Hedgehog signaling pathway components/genes. Colored boxes indicate the presence of the genes identified. A green colored box signifies the presence of an annotated gene that does not show a change in expression levels. (B) Heat map showing the log2-fold change of the FPKM values of the DEGs.
